Phosphorylated Osmolarity two-component system protein SSK1 (Osmolarity two-component system protein SSK1, SSK1, UniProt Q07084)

Organism: Saccharomyces cerevisiae S288C
Cofactors: Phosphate

Function
Final receptor of the SLN1-YPD1-SSK1 two-component regulatory system, which controls activity of the HOG1 pathway in response to changes in the osmolarity of the extracellular environment. Under normal osmotic conditions, maintained in a phosphorylated and inactive state by the phosphorelay intermediate protein YPD1. Under conditions of high osmolarity, the histidine kinase SLN1 is no longer active and the unphosphorylated form of SSK1 interacts with and activates SSK2 and SSK22, two MAPKKKs that further stimulate the PBS2-HOG1 MAPKK-MAPK cascade. Unphosphorylated SSK1 is subsequently degraded by the UBC7-dependent ubiquitin-proteasome system to down-regulate the HOG1 pathway after completion of the osmotic adaptation.

Regulation
Osmosensing histidine protein kinase SLN1 inhibits (-) Phosphorylated Osmolarity two-component system protein SSK1
Phosphorylated Osmolarity two-component system protein SSK1 activates (+) Phosphorylated MAP kinase kinase kinase SSK2
methylenetetrahydrofolate reductase [NAD(P)H] inhibits (-) Phosphorylated Osmolarity two-component system protein SSK1
Phosphorelay intermediate protein YPD1 inhibits (-) Phosphorylated Osmolarity two-component system protein SSK1
Phosphorylated Osmolarity two-component system protein SSK1 activates (+) Serine/threonine-protein kinase SSK22